Pathway figure: The Wnt/Beta-catenin signaling pathway and the regeneration therapy drug candidates discussed in the paper
Paper: Targeting the Wnt pathways for therapies. Artem Blagodatski, et al. Mol Cell Ther. 2014;2:28. PMC4452063, Figure 2
Candidate Homo sapiens genes, from OCR of the figure and alias matching: SOST, LRP6, LRP5, CTNNB1, APC, BCL9

Caption: Schematic representation of the Wnt/β-catenin signaling pathway and the regeneration therapy drug candidates discussed in the paper. The molecular targets (where known) of the small molecule and antibody-based drug candidates are shown.
